Pathway figure: Signaling pathways of RIG-I-like receptors (RLRs), cGAS, and AIM2-like receptors (ALRs)
Paper: Filament-like Assemblies of Intracellular nucleic acid sensors: commonalities and differences. Cristhian Cadena, et al. Mol Cell. ;76(2):243-254. PMC6880955, F1
Possible Homo sapiens genes, matched automatically to the figure's text: CGAS, AIM2, MAVS, TBK1, IRF3

Caption: Signaling pathways of RIG-I-like receptors (RLRs), cGAS, and AIM2-like receptors (ALRs). RLRs recognize dsRNA and activate MAVS, while cGAS recognizes dsDNA and activates STING. Activated MAVS and STING commonly stimulate TBK1 and IKK for production of type I/III interferons (IFNs) and other pro-inflammatory cytokines. As with cGAS, ALRs also recognize dsDNA, but the ligand engagement leads to assembly of inflammasomes, which include receptors, adaptor ASC and effector caspase-1. Within the assembled inflammasome, caspase-1 cleaves IL-1β, IL-18, and gasdermin D, which results maturation of the inflammatory cytokines and induction of pyroptosis. IFI16 was also reported to activate the interferon pathway through STING, albeit through a poorly understood mechanism.
